Reaction: NADH + 2 a reduced ferredoxin [iron-sulfur] cluster + H(+) + 2 NADP(+) = 2 an oxidized ferredoxin [iron-sulfur] cluster + 2 NADPH + NAD(+)
Mass and charge balanced.
Compounds:
- NADH (MNXM10; chebi:57945), C21H27N7O14P2, charge -2, SMILES NC(=O)C1=CN([C@@H]2O[C@H](COP(=O)([O-])OP(=O)([O-])OC[C@H]3O[C@@H](N4C=NC5=C4N=CN=C5N)[C@H](O)[C@@H]3O)[C@@H](O)[C@H]2O)C=CC1
- a reduced ferredoxin [iron-sulfur] cluster (MNXM169; metacycM:Reduced-ferredoxins), Fe2S2*8, charge 1, SMILES [*][*][Fe+2]1([*][*])[S-2][Fe+3]([*][*])([*][*])[S-2]1
- H(+) (MNXM1; mnx:PROTON), H, charge 1, SMILES [H+]
- NADP(+) (MNXM5; chebi:58349), C21H25N7O17P3, charge -3, SMILES NC(=O)C1=CC=C[N+]([C@@H]2O[C@H](COP(=O)([O-])OP(=O)([O-])OC[C@H]3O[C@@H](N4C=NC5=C4N=CN=C5N)[C@H](OP(=O)([O-])[O-])[C@@H]3O)[C@@H](O)[C@H]2O)=C1
- an oxidized ferredoxin [iron-sulfur] cluster (MNXM178; metacycM:Oxidized-ferredoxins), Fe2S2*8, charge 2, SMILES [*][*][Fe+3]1([*][*])[S-2][Fe+3]([*][*])([*][*])[S-2]1
- NADPH (MNXM738702; chebi:57783), C21H26N7O17P3, charge -4, SMILES NC(=O)C1=CN([C@@H]2O[C@H](COP(=O)([O-])OP(=O)([O-])OC[C@H]3O[C@@H](N4C=NC5=C4N=CN=C5N)[C@H](OP(=O)([O-])[O-])[C@@H]3O)[C@@H](O)[C@H]2O)C=CC1
- NAD(+) (MNXM8; chebi:57540), C21H26N7O14P2, charge -1, SMILES NC(=O)C1=CC=C[N+]([C@@H]2O[C@H](COP(=O)([O-])OP(=O)([O-])OC[C@H]3O[C@@H](N4C=NC5=C4N=CN=C5N)[C@H](O)[C@@H]3O)[C@@H](O)[C@H]2O)=C1

The same reaction in each source database:
- MetaCyc: NADH + H+ + 2 NADP+ + 2 a reduced ferredoxin [iron-sulfur] cluster <=> NAD+ + 2 NADPH + 2 an oxidized ferredoxin [iron-sulfur] cluster

Names: NAD(P)(+) transhydrogenase (ferredoxin)
EC numbers: 1.6.1.4 (NAD(P)(+) transhydrogenase (ferredoxin))
Source identifiers: MetaCyc RXN-16837
MetaNetX MNXR120423
